SIS1 (SGD:S000004952)
GO-CAM causal activity model. Organism: Saccharomyces cerevisiae S288C.

Annotated activities:
- SIS1 has misfolded protein binding [direct assay: PMID 23791384]
- SIS1 acts in translational initiation [mutant phenotype: PMID 8513501]
- SIS1 acts in misfolded protein transport [mutant phenotype: PMID 23791384]
- SIS1 acts in nuclear protein quality control by the ubiquitin-proteasome system [mutant phenotype: PMID 23791384]
- SIS1 acts in protein folding [direct assay: PMID 9774392]
- SIS1 acts in mitochondria-associated ubiquitin-dependent protein catabolic process [mutant phenotype: PMID 32118579]
- SIS1 acts in tRNA import into nucleus (part of cellular response to starvation) [mutant phenotype: PMID 25853343]
Other statements:
- SIS1 (located in nucleus) [direct assay: PMID 22718905]
- SIS1 (part of cytosolic small ribosomal subunit) [direct assay: PMID 8513501]